MNXR164354: L-glutamate--[L-glutamyl-carrier protein] ligase

Reaction: a holo-[L-glutamyl-carrier protein] + ATP + L-glutamate = diphosphate + AMP + O-[S-(L-glutamyl)pantetheine-4'-phosphoryl]serine residue
Mass and charge balanced.
Compounds:
- a holo-[L-glutamyl-carrier protein] (MNXM1089874; metacycM:holo-Glutamyl-Carrier-Proteins), C14H25N3O8PS*2, charge -1, SMILES [*]N[C@@H](COP(=O)([O-])OCC(C)(C)[C@@H](O)C(=O)NCCC(=O)NCCS)C([*])=O
- ATP (MNXM3; chebi:30616), C10H12N5O13P3, charge -4, SMILES NC1=NC=NC2=C1N=CN2[C@@H]1O[C@H](COP(=O)([O-])OP(=O)([O-])OP(=O)([O-])[O-])[C@@H](O)[C@H]1O
- L-glutamate (MNXM741173; chebi:29985), C5H8NO4, charge -1, SMILES [NH3+][C@@H](CCC(=O)[O-])C(=O)[O-]
- diphosphate (MNXM11; chebi:33019), HO7P2, charge -3, SMILES [H]OP(=O)([O-])OP(=O)([O-])[O-]
- AMP (MNXM728294; chebi:456215), C10H12N5O7P, charge -2, SMILES NC1=NC=NC2=C1N=CN2[C@@H]1O[C@H](COP(=O)([O-])[O-])[C@@H](O)[C@H]1O
- O-[S-(L-glutamyl)pantetheine-4'-phosphoryl]serine residue (MNXM743465; chebi:144960), C19H32N4O11PS*2, charge -1, SMILES [*]N[C@@H](COP(=O)([O-])OCC(C)(C)[C@@H](O)C(=O)NCCC(=O)NCCSC(=O)[C@@H]([NH3+])CCC(=O)[O-])C([*])=O
EC numbers: 6.2.1.68 (L-glutamate--[L-glutamyl-carrier protein] ligase)

The same reaction in each source database:
- MetaCyc RXN-19482: L-glutamate + a holo-[L-glutamyl-carrier protein] + ATP => an L-glutamyl-[L-glutamyl-carrier protein] + AMP + diphosphate
